ANKRD7 (ankyrin repeat domain 7)
Signalling relations curated in SPIKE. Organism: Homo sapiens.

Interacts with: MARK3 (IP) [PMID 16169070]